AKR7A2 (aldo-keto reductase family 7, member A2 (aflatoxin aldehyde reductase))
Signalling relations curated in SPIKE. Organism: Homo sapiens.

Interacts with: HLA-B (Y2H) [PMID 17145710, 17353931]; AKR7A3 (IP) [PMID 16189514]